MNXR201986: reaction in the MetaNetX namespace

Reaction: diphosphate + isoechinulin A = dimethylallyl diphosphate + neoechinulin A
Mass and charge balanced.

The same reaction in each source database:
- Rhea 73795: neoechinulin A + dimethylallyl diphosphate = isoechinulin A + diphosphate
